KRT36 (keratin 36)
Signalling relations curated in SPIKE. Organism: Homo sapiens.

Interacts with: DNPEP (Y2H) [PMID 17145710, 17353931]; ELF3 (Y2H) [PMID 17145710, 17353931]; TWF2 (Y2H) [PMID 17145710, 17353931]